MNXR142757: Demand for Deacylated-(Phosphoethanolaminyl-Dimannosyl),(Phosphoethanolaminyl)-Mannosyl-Glucosaminyl-Acylphosphatidylinositol, Endoplasmatic Reticulum

Reaction: Deacylated-(phosphoethanolaminyl-dimannosyl),(phosphoethanolaminyl)-mannosyl-glucosaminyl-acylphosphatidylinositol (MNXM17161) [side 1] = Deacylated-(phosphoethanolaminyl-dimannosyl),(phosphoethanolaminyl)-mannosyl-glucosaminyl-acylphosphatidylinositol (MNXM17161) [side 2]
Mass and charge balanced. Transport between compartments.
Compounds:
- Deacylated-(phosphoethanolaminyl-dimannosyl),(phosphoethanolaminyl)-mannosyl-glucosaminyl-acylphosphatidylinositol (MNXM17161; biggM:dem2emgacpail_prot_hs)

The same reaction in each source database:
- BiGG DM_dem2emgacpail_prot_hs_r (Demand for Deacylated-(Phosphoethanolaminyl-Dimannosyl),(Phosphoethanolaminyl)-Mannosyl-Glucosaminyl-Acylphosphatidylinositol, Endoplasmatic Reticulum): Deacylated-(phosphoethanolaminyl-dimannosyl),(phosphoethanolaminyl)-mannosyl-glucosaminyl-acylphosphatidylinositol [model boundary] = Deacylated-(phosphoethanolaminyl-dimannosyl),(phosphoethanolaminyl)-mannosyl-glucosaminyl-acylphosphatidylinositol [endoplasmic reticulum]
